Pkd2-Pkhd1 complex
Mus musculus, CORUM

Coimmunoprecipitation of FPC and PC2 done in MDCK cells and mouse kidney tissues. Expression of FPC at the basolateral membrane both in the kidney tubules and in cultured cells suggests a role for FPC in cell-cell and cell-matrix interactions, where it may function as an adhesive molecule in concert with other junction molecules, such as the cadherin family members.

Synonyms: Pkd2-FPC complex
Functions: cation transmembrane transporter activity; cation transport; ion channel activity; cellular metal ion homeostasis; detection of mechanical stimulus; response to mechanical stimulus; plasma membrane
Disease: Pkhd1-Pkd2 complex is involved in autosomal recessive polycystic kidney disease (PKD).
Cell line: kidney
Purification: coimmunoprecipitation
Reference: PMID 17283055

Subunits (2):
- Pkd2 (polycystin 2, transient receptor potential cation channel): Polycystin-2
- Pkhd1 (polycystic kidney and hepatic disease 1): Polycystic kidney and hepatic disease 1
